Pathway figure: PI3K/PIP3 signaling activates Akt signaling via Akt/PDK-1 activation, which results in the downregulation of apoptosis
Paper: miRNAs: A Promising Target in the Chemoresistance of Bladder Cancer. Zhonglin Cai, et al. Onco Targets Ther. 2019;12:11805-11816. PMC6997227, F2
Possible Homo sapiens genes, matched automatically to the figure's text: IGF1, IRS1, PTEN, PDK1

Caption: PI3K/PIP3 signaling activates Akt signaling via Akt/PDK-1 activation, which results in the downregulation of apoptosis. However, the conversion of PIP2 to PIP3 is reversed by PTEN. In addition, insulin-like growth factor-1 receptor (IGF-1R) and its ligand play an essential role in regulating cellular proliferation and apoptosis. The binding of the ligand to IGF-1R triggers various downstream signaling pathways, including the PI3K/Akt pathway, which is essential for cell survival. In BCa, these miRNAs regulate the PTEN/PI3K/Akt/mTOR signaling pathway.
